# PRKAB1
Organism: Homo sapiens
Identifier: Q9Y478
Protein name: 5'-AMP-activated protein kinase subunit beta-1

Regulation collected from pathway and interaction resources:
PRKAA1 (5'-AMP-activated protein kinase catalytic subunit alpha-1) activates PRKAB1 [HINT, HPRD, IntAct, Lit-BM-17, PhosphoPoint, PhosphoSite, SIGNOR, SPIKE, Wang, iPTMnet, phosphoELM; PMID 18480843, 20562859, 22363791, 25852190, 30478170, 32707033, 33961781, 35271311, 8621713, 8626596, 8663446, 16306228, 21232561, 23455922, 17728241, 17145710]
PRKAA2 (5'-AMP-activated protein kinase catalytic subunit alpha-2) acts on PRKAB1 [HINT, HPRD, HuRI, IntAct, PhosphoPoint, Wang; PMID 20562859, 24352254, 26952388, 29657085, 32707033, 33961781, 35552369, 9224708, 32296183]
CAMKK2 (Calcium/calmodulin-dependent protein kinase kinase 2) activates PRKAB1 [ACSN, KEGG, Wang; PMID 15509864, 15980064, 16054095, 16054096, 17244528, 18692468, 19197243]
MAP3K7 (Mitogen-activated protein kinase kinase kinase 7) activates PRKAB1 [ACSN, KEGG; PMID 15509864, 15980064, 16054095, 16054096, 17244528, 18692468, 19197243]
STK11 (Serine/threonine-protein kinase STK11) activates PRKAB1 [ACSN, KEGG, Wang; PMID 15509864, 19197243, 20160076, 8910387]
TP53 (Cellular tumor antigen p53) activates PRKAB1 [ACSN, SPIKE, Wang; PMID 17409411, 18431400]
ULK2 (Serine/threonine-protein kinase ULK2) inhibits PRKAB1 [SIGNOR; PMID 21460634]
Signalling regulators without a cited paper, each activates PRKAB1: ACACA, ADIPOQ, AKT1, AVP, CAMKK1, CNTF, FASN, IFNG, IGF1, LEP, LEPR, PTGS2, VEGFA, ZNF692 [Wang]; NR2C2 [KEGG]
Signalling regulators without a cited paper, each inhibits PRKAB1: BRAF, MAPK3 [Wang]; PRKACA [KEGG, PhosphoSite]
TP53 (Cellular tumor antigen p53) induces transcription of PRKAB1 [DoRothEA-reviews, ExTRI, HOCOMOCO, JASPAR, RegNetwork, TFactS, TRED, TRRUST, DoRothEA confidence A; PMID 12771025]
hsa-miR-122a;hsa-miR-122 targets the mRNA of PRKAB1 [miRTarBase; PMID 16459310]
hsa-miR-148b targets the mRNA of PRKAB1 [miRTarBase; PMID 23171948]
hsa-miR-802 targets the mRNA of PRKAB1 [miRTarBase; PMID 33391522]
Phosphorylation at Ser24 by PRKAA1 [HPRD, PhosphoSite, phosphoELM]; PRKACA [PhosphoSite]
Phosphorylation at Thr80 by PRKAA1 [PhosphoSite]
Phosphorylation at Ser108 by PRKAA1 [HPRD, PhosphoSite, SIGNOR, phosphoELM; PMID 17728241]
Phosphorylation at Thr148 by PRKAA1 [PhosphoSite]
Phosphorylation at Thr158 by PRKAA1 [PhosphoSite]
Phosphorylation at Ser174 by PRKAA1 [PhosphoSite]
Phosphorylation at Ser177 by PRKAA1 [PhosphoSite]
Binding partners, no direction known: CBR1 [HINT, SPIKE; PMID 17353931, 20562859, 17145710]; F10 [HPRD, SPIKE; PMID 16169070]; GRB2 [HINT, InnateDB, Lit-BM-17, SPIKE; PMID 17849173, 18624398]; NDUFA7 [HPRD, SPIKE; PMID 16169070]; PRKAB2 [HINT, IntAct, SPIKE, Wang; PMID 17353931, 20562859, 33961781, 17145710]; PRKAG1 [HINT, HPRD, HuRI, IntAct, Lit-BM-17, SPIKE, Wang; PMID 10698692, 18480843, 20562859, 22363791, 24352254, 26952388, 29657085, 30478170, 33961781, 35552369, 8621713, 21988832, 32296183, 26186194, 8663446]; PRKAG2 [HINT, HPRD, Lit-BM-17, Wang; PMID 10698692, 20562859, 32707033, 33961781, 26186194]

Intercellular roles and location: intracellular, receptor
NetPath pathways: Leptin; Tumor necrosis factor (TNF) alpha